Reaction: CPLX0-7713 + D-serine = CPLX0-7714
Not balanced or not checked.

The same reaction in each source database:
- ModelSEED: D-Serine + CPLX0-7713 = CPLX0-7714

Names: RXN0-5389.c

Source identifiers: ModelSEED rxn28715
MetaNetX MNXR178457
